Reaction: (2E)-tetracosenoyl-CoA (MNXM1094325) + NADPH (MNXM738702) = tetracosanoyl-CoA (MNXM1104012) + NADP(+) (MNXM5)
Not balanced or not checked.
Compounds:
- (2E)-tetracosenoyl-CoA (MNXM1094325; biggM:ttc2coa)
- NADPH (MNXM738702; chebi:57783), C21H26N7O17P3, charge -4, SMILES NC(=O)C1=CN([C@@H]2O[C@H](COP(=O)([O-])OP(=O)([O-])OC[C@H]3O[C@@H](N4C=NC5=C4N=CN=C5N)[C@H](OP(=O)([O-])[O-])[C@@H]3O)[C@@H](O)[C@H]2O)C=CC1
- tetracosanoyl-CoA (MNXM1104012; chebi:65052), C45H78N7O17P3S, charge -4, SMILES CCCCCCCCCCCCCCCCCCCCCCCC(=O)SCCNC(=O)CCNC(=O)[C@H](O)C(C)(C)COP(=O)([O-])OP(=O)([O-])OC[C@H]1O[C@@H](N2C=NC3=C2N=CN=C3N)[C@H](O)[C@@H]1OP(=O)([O-])[O-]
- NADP(+) (MNXM5; chebi:58349), C21H25N7O17P3, charge -3, SMILES NC(=O)C1=CC=C[N+]([C@@H]2O[C@H](COP(=O)([O-])OP(=O)([O-])OC[C@H]3O[C@@H](N4C=NC5=C4N=CN=C5N)[C@H](OP(=O)([O-])[O-])[C@@H]3O)[C@@H](O)[C@H]2O)=C1

The same reaction in each source database:
- BiGG: Nicotinamide adenine dinucleotide phosphate + Lignocericyl coenzyme A = H+ + Nicotinamide adenine dinucleotide phosphate - reduced + (2E)-tetracosenoyl-CoA

Names: Very-long-chain enoyl-CoA reductase (24:0 forming)

Source identifiers: BiGG EAR240_c
MetaNetX MNXR156043
